N6-Dimethylallyladenine (cpd02526) in ModelSEED biochemistry

formula C10H13N5, charge 0, mass 203.0; SMILES CC(C)=CCNc1ncnc2[nH]cnc12; InChIKey HYVABZIGRDEKCD-UHFFFAOYSA-N

Synonyms: (3-methyl-but-2-enyl)-(7(9)H-purin-6-yl)-amine; 2iP; 6-(3-methyl-2-buten-1-ylamino)purine; 6-(gamma,gamma-Dimethylallylamino)purine; N(6)-(Delta2-isopentenyl)adenine; N(6)-(delta2-isopentenyl)adenine; N(6)-dimethylallyladenine; N-(3-methylbut-2-en-1-yl)-7H-purin-6-amine

KEGG C04083; MetaCyc CPD-4209; ChEBI 17660

Formed in:
- H2O + Isopentenyl adenosine <=> D-Ribose + N6-Dimethylallyladenine (rxn07861)
- H2O + Isopentenyl adenosine <=> N6-Dimethylallyladenine + beta-D-Ribofuranose (rxn15717)
- H2O + Isopentenyl-AMP <=> ribose-5-phosphate + N6-Dimethylallyladenine (rxn23924, EC 3.2.2.-)
- H2O + Isopentenyl adenosine <=> N6-Dimethylallyladenine + RIBOSE (rxn23926)
- Adenine + FADH2 + 3-Methylbut-2-enal => H2O + FAD + N6-Dimethylallyladenine (rxn23963, EC 1.5.99.-, 1.5.99.12)
- N6-Dimethylallyladenine [inside] <=> N6-Dimethylallyladenine [outside] (rxn32832)
Consumed in:
- S-Adenosyl-L-methionine + N6-Dimethylallyladenine => 5-Methylthioadenosine + Discadenine (rxn02645, EC 2.5.1.24)
- H2O + N6-Dimethylallyladenine + A <=> Adenine + 3-Methylbut-2-enal + AH2 (rxn06952, EC 1.5.99.12)
- H2O + N6-Dimethylallyladenine <=> 2 H+ + Zeatin (rxn07857)
- O2 + N6-Dimethylallyladenine + Reduced flavoprotein <=> H2O + Zeatin + Oxidized flavoprotein (rxn15716)
- H2O + N6-Dimethylallyladenine + Acceptor <=> Adenine + 3-Methylbut-2-enal + Donor-H2 (rxn17254, EC 1.5.99.12)
- N6-Dimethylallyladenine + UDP-GLUCOSE <=> UDP + H+ + isopentenyladenine-7-N-glucoside (rxn23986, EC 2.4.1.-)
- UDP-glucose + N6-Dimethylallyladenine <=> UDP + H+ + isopentenyladenine-7-N-glucoside (rxn23987, EC 2.4.1.-)
- N6-Dimethylallyladenine + UDP-GLUCOSE <=> UDP + H+ + isopentenyladenine-9-N-glucoside (rxn23988, EC 2.4.1.-)
- UDP-glucose + N6-Dimethylallyladenine <=> UDP + H+ + isopentenyladenine-9-N-glucoside (rxn23989, EC 2.4.1.-)
- N6-Dimethylallyladenine + Ribose => Indolepyruvate (rxn30837)
- N6-Dimethylallyladenine => Zeatin (rxn30839)
- H2O + N6-Dimethylallyladenine + Acceptor <=> Zeatin + Donor-H2 (rxn43465)
- H2O + N6-Dimethylallyladenine + Sulfur-Acceptors <=> 2 H+ + Adenine + 3-Methylbut-2-enal + Donor-H2 (rxn48848)
- S-Adenosyl-L-methionine + N6-Dimethylallyladenine <=> 5-Methylthioadenosine + discadenine (rxn49287)